An enzyme

[Reaction]
* ATP + thiamine phosphate = ADP + thiamine diphosphate

[Reactions in KEGG]
* ATP + Thiamin monophosphate <=> ADP + Thiamin diphosphate (R00617)

[Substrates]
* ATP; thiamine phosphate

[Products]
* ADP; thiamine diphosphate

[Pathways]
* Thiamine metabolism (map00730)
* Metabolic pathways (map01100)

The enzyme described above: thiamine-phosphate kinase
EC 2.7.4.16
Class: Transferases > Transferring phosphorus-containing groups > Phosphotransferases with a phosphate group as acceptor
Systematic name: ATP:thiamine-phosphate phosphotransferase
Also called: thiamin-monophosphate kinase; thiamin monophosphatase; thiamin monophosphokinase

[Orthologs]
* thiamine-monophosphate kinase (thiL, K00946): E. coli thiL

[History]
* EC 2.7.4.16 created 1976

[References]
* Nishino H. Biogenesis of cocarboxylase in Escherichia coli. Partial purification and some properties of thiamine monophosphate kinase. J Biochem (Tokyo) 72:1093-100 (1972) PMID:4567662
